Type: synthetic organic, approved drug

Targets:
1. mitogen-activated protein kinase kinase 1 [MAP2K1] (inhibitor, inhibition; pIC50 6.8; human; PMID 24900832)
2. Raf-1 proto-oncogene, serine/threonine kinase [RAF1] (inhibitor, inhibition; pIC50 7.2; human; PMID 24900832)

Ligand: avutometinib